Pathway: riboflavin biosynthesis
Organism: Xanthomonas oryzae pv. oryzae (strain PXO99A)

Class: Cofactor biosynthesis

Sub-pathway: riboflavin from 2-hydroxy-3-oxobutyl phosphate and 5-amino-6-(D-ribitylamino)uracil
Step 1 of 2: 6,7-dimethyl-8-ribityllumazine synthase, gene ribH (PXO_04397), UniProt B2SNW4, EC 2.5.1.78
  (2S)-2-hydroxy-3-oxobutyl phosphate + 5-amino-6-(D-ribitylamino)uracil = 6,7-dimethyl-8-(1-D-ribityl)lumazine + phosphate + 2 H2O + H(+) [RHEA:26152]
  Evidence for the pathway: by sequence model
